Class: voltage-gated ion channel

Members:
- TRPA1: TRPA1 (transient receptor potential cation channel subfamily A member 1)
- TRPC1: TRPC1 (transient receptor potential cation channel subfamily C member 1)
- TRPC2: TRPC2 (transient receptor potential cation channel subfamily C member 2 (pseudogene))
- TRPC3: TRPC3 (transient receptor potential cation channel subfamily C member 3)
- TRPC4: TRPC4 (transient receptor potential cation channel subfamily C member 4)
- TRPC5: TRPC5 (transient receptor potential cation channel subfamily C member 5)
- TRPC6: TRPC6 (transient receptor potential cation channel subfamily C member 6)
- TRPC7: TRPC7 (transient receptor potential cation channel subfamily C member 7)
- TRPM1: TRPM1 (transient receptor potential cation channel subfamily M member 1)
- TRPM2: TRPM2 (transient receptor potential cation channel subfamily M member 2)
- TRPM3: TRPM3 (transient receptor potential cation channel subfamily M member 3)
- TRPM4: TRPM4 (transient receptor potential cation channel subfamily M member 4)
- TRPM5: TRPM5 (transient receptor potential cation channel subfamily M member 5)
- TRPM6: TRPM6 (transient receptor potential cation channel subfamily M member 6)
- TRPM7: TRPM7 (transient receptor potential cation channel subfamily M member 7)
- TRPM8: TRPM8 (transient receptor potential cation channel subfamily M member 8)
- TRPML1: MCOLN1 (mucolipin TRP cation channel 1)
- TRPML2: MCOLN2 (mucolipin TRP cation channel 2)
- TRPML3: MCOLN3 (mucolipin TRP cation channel 3)
- TRPP1: PKD2 (polycystin 2, transient receptor potential cation channel)
- TRPP2: PKD2L1 (polycystin 2 like 1, transient receptor potential cation channel)
- TRPP3: PKD2L2 (polycystin 2 like 2, transient receptor potential cation channel)
- TRPV1: TRPV1 (transient receptor potential cation channel subfamily V member 1)
- TRPV2: TRPV2 (transient receptor potential cation channel subfamily V member 2)
- TRPV3: TRPV3 (transient receptor potential cation channel subfamily V member 3)
- TRPV4: TRPV4 (transient receptor potential cation channel subfamily V member 4)
- TRPV5: TRPV5 (transient receptor potential cation channel subfamily V member 5)
- TRPV6: TRPV6 (transient receptor potential cation channel subfamily V member 6)

Target family: Transient Receptor Potential channels (TRP)